Rutarin
KEGG compound C09309

## Properties
* Formula: C20H24O10
* Exact mass: 424.1369
* Mol weight: 424.40

## Classification
* Phytochemical compounds > Phenylpropanoids > Coumarins > Furanocoumarins
* Glycosides > O-glycosides > Coumarin glycosides

## Cross-references
* CAS: 20320-81-4
* PubChem: 11500
* KNApSAcK: C00002496
* NIKKAJI: J2.769.175G
